ERK cascade ( EGF signaling pathway Diagram )

Organism: Homo sapiens
Source: INOH (Pathway Commons 12) MI0017116

Steps in order:

Step 1: Phosphorylation reaction
Equation: MEK1/2(MKK1/2) => MEK1/2(MKK1/2)_p {phosphorylated}
Compartment: cytosol
Enzyme or catalyst: RAF1_act
Where:
  MEK1/2(MKK1/2): family of Homo sapiens MAP2K2, MAP2K1; Caenorhabditis elegans mek-2; Drosophila melanogaster Dsor1
  MEK1/2(MKK1/2)_p: family of Homo sapiens MAP2K2, MAP2K1; Caenorhabditis elegans mek-2; Drosophila melanogaster Dsor1
  RAF1_act: any of RAF1
Next: step 2

Step 2: Phosphorylation reaction
Equation: ERK1/2 => ERK1/2_p {phosphorylated}
Compartment: cytosol
Enzyme or catalyst: MEK1/2(MKK1/2)_p {phosphorylated}
Where:
  ERK1/2: family of Homo sapiens MAPK3, MAPK1; Caenorhabditis elegans mpk-1; Drosophila melanogaster rl
  ERK1/2_p: family of Homo sapiens MAPK3, MAPK1; Caenorhabditis elegans mpk-1; Drosophila melanogaster rl
Next: step 3

Step 3: Translocation
Equation: ERK1/2_p {phosphorylated} [cytosol] => ERK1/2_p {phosphorylated} [nucleus]
Next: step 4

Step 4: Phosphorylation reaction
Equation: ELK-1 => ELK-1_p {phosphorylated}
Compartment: nucleus
Enzyme or catalyst: ERK1/2_p {phosphorylated}
Where:
  ELK-1: any of ELK1
  ELK-1_p: any of ELK1

Members (6): ELK1, MAP2K1, MAP2K2, MAPK1, MAPK3, RAF1
Caenorhabditis elegans genes: mek-2, mpk-1
Drosophila melanogaster genes: Dsor1, rl